9-carboxy-3-hydroxynonanoyl-coa (cpd16605) in ModelSEED biochemistry

Formed in:
- H2O + trans-9-carboxynon-2-enoyl-coa <=> 9-carboxy-3-hydroxynonanoyl-coa (rxn12250)
Consumed in:
- NAD + 9-carboxy-3-hydroxynonanoyl-coa <=> NADH + 9-carboxy-3-oxononanoyl-coa (rxn12251)